Automatic matches of the figure's words to Homo sapiens gene names (unchecked): KRAS, CBL, HRAS, SOS1, PTPN11, GRB2, BRAF, RAF1, SHOC2

Caption: Growth signals are relayed from activated growth factor receptors to the nucleus. Mutations in PTPN11, KRAS, SOS, NRAS, and RAF1 are associated with Noonan syndrome and mutations in SHOC2 and CBL are associated with a Noonan syndrome-like phenotype.
Paper: Noonan syndrome. Amy E Roberts, et al. Lancet. ;381(9863):333-342. PMC4267483, F1
Pathway figure: Noonan syndrome
